A lipid-related gene of Drosophila melanogaster (LIPID MAPS Proteome Database).

GO function: prenylated protein tyrosine phosphatase activity (ISS); protein tyrosine/serine/threonine phosphatase activity (NAS)
GO process: peptidyl-tyrosine dephosphorylation (ISS); protein dephosphorylation (NAS)
GO component: cytoplasm (IDA); plasma membrane (IDA)
Domains: Dual specificity phosphatase, catalytic domain; Protein-tyrosine phosphatase-like; Protein-tyrosine/Dual specificity phosphatase

Together, these records describe PRL-1, CG4993 gene product from transcript CG4993-RB (Drosophila melanogaster).